Organism: Arabidopsis thaliana
Assembly: Homodimer

Components:
- PYL3 (Abscisic acid receptor PYL3, UniProt Q9SSM7), 2 copies

Ligands: (+)-abscisic acid; (-)-abscisic acid
PDB structures: 4jda, 4dsc, 4dsb, 3oji, 3klx
Evidence: physical interaction evidence used in manual assertion (ECO:0000353); intact:EBI-15983468
References: PMID 20729860, PMID 20729862, PMID 20630864, PMID 21658606, PMID 23844015, PMID 29620349

Complex: PYL3 ABA receptor complex
Complex Portal accession: CPX-3563
Also called: PYL3 homodimer

Abscisic acid (ABA) receptor that inhibits group-A protein phosphatases type 2C (PP2Cs), e.g. HAB1 (Q9CAJ0), in the presence of ABA. Leads to phosphorylation and activation of SnRK2 kinases which in turn activate transcription factors that are required for ABA-mediated responses such as stomatal closure, germination inhibition and adaption to environmental stress.

Properties: Binds (+)-ABA and (-)-ABA with a higher affinity for (+)-ABA. The homodimer dissociates upon ABA-mediated interaction with PP2Cs forming a non-functional, trimeric ABA-PYR1-PP2C complex: An open ligand-binding pocket in one PYR1 subunit is flanked by a gate that closes in response to ABA by way of conformational changes in two highly conserved b-loops that serve as a gate and latch. ABA-induced closure of the gate creates a surface that enables the receptor to dock into and competitively inhibit the PP2C active site. A conserved tryptophan in the PP2C inserts directly between the gate and latch, which functions to further lock the receptor in a closed conformation. PYR1 and PYL1-3 are homodimers while all other PYLs (4-13) appear to exist as monomers only.

Gene Ontology: protein phosphatase inhibitor complex (GO:0062049); protein phosphatase inhibitor activity (GO:0004864); abscisic acid binding (GO:0010427); protein phosphatase inhibitor activity (GO:0004864); abscisic acid-activated signaling pathway (GO:0009738)